# SLC2A2
Type: protein
Organism: Homo sapiens
Identifier: P11168
Protein name: Solute carrier family 2, facilitated glucose transporter member 2

Curated causal relations that act on it:
MAFA (Transcription factor MafA) increases the expression of SLC2A2 by transcriptional regulation (indirect).
  Evidence (PMID 17149590; Homo sapiens): the expression of important beta cell genes, e.g. those encoding solute carrier family 2 (facilitated glucose transporter), member 2 (formerly known as GLUT2), pancreatic and duodenal homeobox factor 1 (PDX1), NK6 transcription factor-related, locus 1 (NKX6-1), glucagon-like peptide 1 receptor (GLP1R), prohormone convertase 1/3 (PCSK1) and pyruvate carboxylase (PC), was regulated positively by MAFA and negatively by DN-MAFA.

PDX1 (Pancreas/duodenum homeobox protein 1) increases the expression of SLC2A2 by transcriptional regulation.
  Evidence (PMID 11309388; Mus musculus): In conclusion, Pdx1 confers the expression of pancreatic β-cell-specific genes, such as genes encoding insulin, islet amyloid polypeptide, Glut2, and Nkx6.1.

streptozocin (chemical) down-regulates the quantity of SLC2A2 by chemical inhibition.
  Evidence (PMID 9421374; Mus musculus): In this study, we report that GLUT2 is a target molecule for MLD-STZ toxicity. Ex vivo, a gradual decrement of both GLUT2 protein and mRNA expression was found in pancreatic islets isolated from MLD-STZ-treated C57BL/6 male mice, whereas mRNA expression of beta-actin, glucokinase, and proinsulin remained unaffected. GLUT2 is a crucial target molecule of MLD-STZ toxicity, and this toxicity seems to precede the immune reactions against beta-cells.

PKA (protein family: PRKACA, PRKACG, PRKACB) down-regulates the activity of SLC2A2 by phosphorylation at Ser491 (VPETKGKsFEEIAAE).
  Evidence (PMID 8626492; Chlorocebus aethiops): GLUT2 is rapidly phosphorylated by protein kinase A following activation of adenylyl cyclase by forskolin. serines 489 and 501/503 and threonine 510 in the carboxyl-terminal tail of the transporter are the in vitro and in vivo sites of phosphorylation. Stimulation of GLUT2 phosphorylation in beta cells reduces the initial rate of 3-O-methyl glucose uptake by approximately 48% but does not change the Michaelis constant. a consequence of GLUT2 phosphorylation is a reduction of its catalytic activity.

PRKACA (cAMP-dependent protein kinase catalytic subunit alpha) down-regulates the activity of SLC2A2 by phosphorylation at Ser505 (EFQKKSGsAHRPKAA), Ser503 (AAEFQKKsGSAHRPK).
  Evidence (PMID 8626492; Chlorocebus aethiops, COS cell): GLUT2 is rapidly phosphorylated by protein kinase A following activation of adenylyl cyclase by forskolin. serines 489 and 501/503 and threonine 510 in the carboxyl-terminal tail of the transporter are the in vitro and in vivo sites of phosphorylation. Stimulation of GLUT2 phosphorylation in beta cells reduces the initial rate of 3-O-methyl glucose uptake by approximately 48% but does not change the Michaelis constant. a consequence of GLUT2 phosphorylation is a reduction of its catalytic activity.